# Ribosomal large subunit pseudouridine synthase A (rluA, b0058, UniProt P0AA37); also called rRNA pseudouridylate synthase A, rRNA-uridine isomerase A

Organism: Escherichia coli K-12 MG1655
EC: 5.4.99.28, 5.4.99.29
Location: Cytoplasmic
General function: Translation, ribosomal structure and biogenesis
Specific function: Responsible for synthesis of pseudouridine from uracil- 746 in 23S ribosomal RNA and from uracil-32 in the anticodon stem and loop of transfer RNAs

## Reactions
tRNA uridine(32) => tRNA pseudouridine(32)
23S rRNA uridine(746) => 23S rRNA pseudouridine(746)

## Gene Ontology
Function: binding; catalytic activity; intramolecular transferase activity; isomerase activity; nucleic acid binding; pseudouridine synthase activity; RNA binding
Process: cellular macromolecule metabolic process; macromolecule metabolic process; metabolic process; pseudouridine synthesis; RNA metabolic process; RNA modification

## References
PMID 9278503, PMID 16738553, PMID 7958944, PMID 10529181, PMID 10383384, PMID 10924141, PMID 7493321, PMID 1630901